BioModels BIOMD0000000765: Mager2005 - Quasi-equilibrium pharmacokinetic model for drugs exhibiting target-mediated drug disposition

Publication: PMID 16180117
Annotated as: NCIT:C15299

This model was developed with the aim of constructing an equilibrium model of the pharmacokinetic behaviour of a drug exhibiting target-mediated drug disposition (TMDD). TMDD involves the inclusion of drug-target interactions within a pharmacokinetic description, something which is usually considered negligible and subsequently excluded. Two approaches were used, one of which involved a quasi-equilibrium method to describe the kinetics of TMDD.

Compartments: Central (size 1) NCIT:C16353; Peripheral Tissue (size 1) NCIT:C12801

Species
- C: in Central; initial 4000; CHEBI:23888; NCIT:C16353
- A_T: in Peripheral Tissue; initial 0; CHEBI:23888; NCIT:C12801
- R: in Central; initial 53; NCIT:C18106
- RC: in Central; initial 0; GO:0043235

Reactions
1. Complex_Formation: R + C => RC
   rate = Central * k_on * R * C
2. Complex_Dissociation: (nothing) => R + C
   modifier: RC (raises the rate)
   rate = Central * Function_for_Complex_Dissociation(k_off, RC)
3. Complex_Internalisation: RC => (nothing)
   rate = Central * Function_for_Complex_Internalisation(k_off, k_int, RC)
   GO:0031623
4. Drug_Exit_Central: C => (nothing)
   rate = Central * Function_for_Drug_Exit_Central(k_pt, C, k_el)
5. Drug_Distribution_Tissue_to_Central: (nothing) => C
   modifier: A_T
   rate = Function_for_Drug_Distribution_Tissue_to_Central(k_tp, A_T, V_c)
   NCIT:C79370
6. Drug_Distribution_Central_to_Tissue: (nothing) => A_T
   modifier: C
   rate = Function_for_Drug_Distribution_Central_to_Tissue(k_pt, C, V_c)
   NCIT:C79370
7. Drug_Distribution_Tissue_to_Central_MA: A_T => (nothing)
   rate = Peripheral_Tissue * k_tp * A_T
   NCIT:C79370
8. Receptor_Synthesis: (nothing) => R
   rate = Central * Constant_flux__irreversible(k_syn)
   GO:0006412
9. Receptor_Dergradation: R => (nothing)
   rate = Central * k_deg * R

Rules and equations
- C_Concentration = C / ModelValue_1
- C_tot = (C + RC) / ModelValue_1

Functions
- Constant_flux__irreversible(v) = v
- Function_for_Complex_Dissociation(k_off, RC) = k_off * RC
- Function_for_Drug_Distribution_Tissue_to_Central(k_tp, A_T, V_c) = k_tp * A_T / V_c
- Function_for_Drug_Exit_Central(k_pt, C, k_el) = (k_el + k_pt) * C
- Function_for_Complex_Internalisation(k_off, k_int, RC) = (k_off + k_int) * RC
- Function_for_Drug_Distribution_Central_to_Tissue(k_pt, C, V_c) = k_pt * C * V_c

Parameters
k_el = 1; V_c = 10; k_on = 0.1; K_D = 1; k_int = 0; k_deg = 0.566; k_syn = 0; k_off = 0.1; k_tp = 0; k_pt = 0; ModelValue_1 (Initial for V_c) = 10

Initial assignments
- ModelValue_1 = V_c